EC 3.5.3.15: protein-arginine deiminase (BRENDA) (part 3 of 11)
Reaction: protein L-arginine + H2O = protein L-citrulline + NH3

Substrates and products (continued):
- benzoyl-homoarginine ethyl ester + H2O -> (2S)-2-aminobenzoyl-6-[(aminocarbonyl)amino]hexanoic acid + NH3; Oryctolagus cuniculus [Nomura 1992]
- benzoyl-L-Arg + H2O -> benzoyl-L-citrulline + NH3; Cavia porcellus, Rattus norvegicus, Mus musculus, Porphyromonas gingivalis [Rothnagel 1984, Ohsugi 1995, Terakawa 1991, McGraw 1999]
- benzoyl-L-Arg + H2O -> benzoyl-L-citrulline + NH3 (peptidylarginine deiminase 1); Homo sapiens [Mechin 2005]
- benzoyl-L-Arg + H2O -> benzoyl-L-citrulline + NH3 (peptidylarginine deiminase 2); Homo sapiens [Mechin 2005]
- benzoyl-L-Arg + H2O -> benzoyl-L-citrulline + NH3 (peptidylarginine deiminase 3); Homo sapiens [Mechin 2005]
- benzoyl-L-Arg + H2O => benzoyl-L-citrulline + NH3; Rattus norvegicus [Fujisaki 1981]
- benzoyl-L-Arg ethyl ester + H2O -> benzoyl-L-citrulline ethyl ester + NH3; Homo sapiens [Musse 2008a]
- benzoyl-L-Arg ethyl ester + H2O -> benzoyl-L-citrulline ethyl ester + NH3 (peptidylarginine deiminase 1); Homo sapiens [Mechin 2005]
- benzoyl-L-Arg ethyl ester + H2O -> benzoyl-L-citrulline ethyl ester + NH3 (peptidylarginine deiminase 2); Homo sapiens [Mechin 2005]
- benzoyl-L-Arg ethyl ester + H2O -> benzoyl-L-citrulline ethyl ester + NH3 (peptidylarginine deiminase 3); Homo sapiens [Mechin 2005]
- benzoyl-L-Arg-NH2 + H2O -> benzoyl-L-citrullineamide + NH3; Rattus norvegicus, Bos taurus, Oryctolagus cuniculus, Porphyromonas gingivalis [Rothnagel 1984, McGraw 1999]
- benzoyl-L-Arg-NH2 + H2O -> benzoyl-L-citrullineamide + NH3 (peptidyl arginine deiminase I shows highest activity towards); Mus musculus [Terakawa 1991]
- benzoyl-L-Arg-NH2 + H2O => benzoyl-L-citrullineamide + NH3; Rattus norvegicus [Fujisaki 1981]
- benzoyl-L-Arg-p-nitroanilide + H2O -> benzoyl-citrulline-p-nitroanilide + NH3; Oryctolagus cuniculus [Nomura 1992]
- benzoyl-L-arginine + H2O -> benzoyl-L-citrulline + NH3; Homo sapiens [Kearney 2005]
- benzoyl-L-arginine amide + H2O -> ? (best small-molecule substrate for PAD4); Homo sapiens [Jones 2009]
- benzoyl-L-arginine amide + H2O -> benzoyl-L-citrulline amide + NH3; Homo sapiens [Kearney 2005]
- benzoyl-L-arginine ethyl ester + H2O -> benzoyl-L-citrulline ethyl ester + NH3; Homo sapiens, Mus musculus [Kearney 2005, Jang 2008]
- benzoyl-L-arginine methyl ester + H2O -> benzoyl-L-citrulline methyl ester + NH3; Homo sapiens [Kearney 2005]
- benzyloxycarbonyl-Arg-Arg-4-methylcoumarin-7-amide -> ? + NH3; Oryctolagus cuniculus [Nomura 1992]
- benzyloxycarbonyl-Phe-Arg-4-methylcoumarin-7-amide + H2O -> benzyloxycarbonyl-Phe-citrulline-4-methylcoumarin-7-amide + NH3; Oryctolagus cuniculus [Nomura 1992]
- beta-actin L-arginine + H2O -> beta-actin L-citrulline + NH3 (substrate for isoform PAD2 only); Homo sapiens [Darrah 2012]
- beta2-tubulin L-Arg + H2O -> beta2-tubulin L-citrulline + NH3; Mus musculus [Jang 2008]
- Boc-Gln-Arg-Arg-7-amido-4-methylcoumarin + H2O -> ? + NH3; Aspergillus nidulans, Aspergillus nidulans var. dentatus [El-Sayed 2019]
- bradykinin + H2O -> 9-citrulline bradykinin + NH3; Porphyromonas gingivalis [McGraw 1999]
- CESSSHHPGIAEFPS-R + H2O -> CESSSHHPGIAEFPS-citrulline + NH3 (i.e. fibrinogen peptide FibA-R); Porphyromonas gingivalis, Porphyromonas gingivalis W83 [Montgomery 2016]
- citrullinated histone H3 L-arginine + H2O -> ? (substrate for isoform PAD4 only); Homo sapiens [Darrah 2012]
- CRGKA + H2O -> ? (Giardia lamblia ADI specifically binds to and citrullinates the arginine in the conserved CRGKA tail of variant-specific surface proteins affecting both antigenic switching and antibody mediated cell death); Giardia intestinalis [Touz 2008]
- CXC chemokine ligand 10 L-Arg + H2O -> CXC chemokine ligand 10 citrulline + NH3; Homo sapiens, Oryctolagus cuniculus [Loos 2008]
- CXC chemokine ligand 11 L-arginine + H2O -> CXC chemokine ligand 11 L-citrulline + NH3; Homo sapiens, Oryctolagus cuniculus [Loos 2008]
- CXCL17 L-Arg + H2O -> CXCL17 L-citrulline + NH3; Oryctolagus cuniculus, Homo sapiens [Proost 2008]
- CXCL26 L-Arg + H2O -> CXCL26 L-citrulline + NH3; Oryctolagus cuniculus, Homo sapiens [Proost 2008]
- CXCL5 L-Arg + H2O -> CXCL5 L-citrulline + NH3; Oryctolagus cuniculus, Homo sapiens [Proost 2008]
- CXCL5-L-Arg + H2O -> CXCL5-L-citrulline + NH3 (PAD site-specifically deiminates L-Arg9 in CXCL5 to L-citrulline); Oryctolagus cuniculus [Mortier 2010]
- CXCL8 L-Arg + H2O -> CXCL8 L-citrulline + NH3 (citrullination of CXCL8 by peptidylarginine deiminase alters receptor usage, prevents proteolysis, and dampens tissue inflammation); Oryctolagus cuniculus, Homo sapiens [Proost 2008]
- DDYSSSRDGYGGS + H2O -> ? (substrate for isoform PAD4); Homo sapiens [Assohou-Luty 2014]
- DGYGGSRDSYSSS + H2O -> ? (substrate for isoform PAD4); Homo sapiens [Assohou-Luty 2014]
- DSEGTWRKGPEAD + H2O -> ? (substrate for isoform PAD2); Homo sapiens [Assohou-Luty 2014]
- DSHKFDRDFIYSD + H2O -> DSHKFDCitDFIYSD + NH3 (79% conversion by isoform PAD4); Homo sapiens [Assohou-Luty 2014]
- DSHKFDRDFIYSD + H2O -> DSHKFDCitDFIYSD + NH3 (90% conversion by isoform PAD2); Homo sapiens [Assohou-Luty 2014]
- DSHKHSREWLWSD + H2O -> DSHKHSCitEWLWSD + NH3 (51% conversion by isoform PAD4); Homo sapiens [Assohou-Luty 2014]
- DSHKHSREWLWSD + H2O -> DSHKHSCitEWLWSD + NH3 (97% conversion by isoform PAD2); Homo sapiens [Assohou-Luty 2014]
- DSHKWHRDFFYSD + H2O -> DSHKWHCitDFFYSD + NH3 (73% conversion by isoform PAD4); Homo sapiens [Assohou-Luty 2014]
- DSHKWHRDFFYSD + H2O -> DSHKWHCitDFFYSD + NH3 (92% conversion by isoform PAD2); Homo sapiens [Assohou-Luty 2014]
- DSKFAFRGGIASD + H2O -> DSKFAFCitGGIASD + NH3 (25% conversion by isoform PAD4); Homo sapiens [Assohou-Luty 2014]
- DSKFAFRGGIASD + H2O -> DSKFAFCitGGIASD + NH3 (90% conversion by isoform PAD2); Homo sapiens [Assohou-Luty 2014]
- DSKFHFRYAVASD + H2O -> DSKFHFCitYAVASD + NH3 (92% conversion by isoform PAD2); Homo sapiens [Assohou-Luty 2014]
- DSKFHFRYAVASD + H2O -> DSKFHFCitYAVASD + NH3 (less than 20% conversion by isoform PAD4); Homo sapiens [Assohou-Luty 2014]
- DSKFKFRYAYASD + H2O -> DSKFKFCitYAYASD + NH3 (91% conversion by isoform PAD2); Homo sapiens [Assohou-Luty 2014]
- DSKFKFRYAYASD + H2O -> DSKFKFCitYAYASD + NH3 (less than 20% conversion by isoform PAD4); Homo sapiens [Assohou-Luty 2014]
- DSKHFHRDFIYSD + H2O -> DSKHFHCitDFIYSD + NH3 (69% conversion by isoform PAD4); Homo sapiens [Assohou-Luty 2014]
- DSKHFHRDFIYSD + H2O -> DSKHFHCitDFIYSD + NH3 (94% conversion by isoform PAD2); Homo sapiens [Assohou-Luty 2014]
- DSKHKSRDFVYSD + H2O -> DSKHKSCitDFVYSD + NH3 (69% conversion by isoform PAD4); Homo sapiens [Assohou-Luty 2014]
- DSKHKSRDFVYSD + H2O -> DSKHKSCitDFVYSD + NH3 (94% conversion by isoform PAD2); Homo sapiens [Assohou-Luty 2014]
- DSKHLSREWMWSD + H2O -> DSKHLSCitEWMWSD + NH3 (54% conversion by isoform PAD4); Homo sapiens [Assohou-Luty 2014]
- DSKHLSREWMWSD + H2O -> DSKHLSCitEWMWSD + NH3 (95% conversion by isoform PAD2); Homo sapiens [Assohou-Luty 2014]
- DSKKFDRDHLYSD + H2O -> DSKKFDCitDHLYSD + NH3 (77% conversion by isoform PAD4); Homo sapiens [Assohou-Luty 2014]
- DSKKFDRDHLYSD + H2O -> DSKKFDCitDHLYSD + NH3 (90% conversion by isoform PAD2); Homo sapiens [Assohou-Luty 2014]
- DSKKFDRGHLYSD + H2O -> DSKKFDCitGHLYSD + NH3 (80% conversion by isoform PAD4); Homo sapiens [Assohou-Luty 2014]
- DSKKFDRGHLYSD + H2O -> DSKKFDCitGHLYSD + NH3 (90% conversion by isoform PAD2); Homo sapiens [Assohou-Luty 2014]
- DSKKFHRDFLYSD + H2O -> DSKKFHCitDFLYSD + NH3 (64% conversion by isoform PAD4); Homo sapiens [Assohou-Luty 2014]
- DSKKFHRDFLYSD + H2O -> DSKKFHCitDFLYSD + NH3 (97% conversion by isoform PAD2); Homo sapiens [Assohou-Luty 2014]
- DSKKFHRGFLYSD + H2O -> DSKKFHCitGFLYSD + NH3 (100% conversion by isoform PAD2); Homo sapiens [Assohou-Luty 2014]
- DSKKFHRGFLYSD + H2O -> DSKKFHCitGFLYSD + NH3 (73% conversion by isoform PAD4); Homo sapiens [Assohou-Luty 2014]
- DSKKFKRDFLFSD + H2O -> DSKKFKCitDFLFSD + NH3 (35% conversion by isoform PAD4); Homo sapiens [Assohou-Luty 2014]
- DSKKFKRDFLFSD + H2O -> DSKKFKCitDFLFSD + NH3 (97% conversion by isoform PAD2); Homo sapiens [Assohou-Luty 2014]
- DSKKHDRDHLWSD + H2O -> DSKKHDCitDHLWSD + NH3 (80% conversion by isoform PAD4); Homo sapiens [Assohou-Luty 2014]
- DSKKHDRDHLWSD + H2O -> DSKKHDCitDHLWSD + NH3 (95% conversion by isoform PAD2); Homo sapiens [Assohou-Luty 2014]
- DSKKHFRDKLYSD + H2O -> DSKKHFCitDKLYSD + NH3 (37% conversion by isoform PAD4); Homo sapiens [Assohou-Luty 2014]
- DSKKHFRDKLYSD + H2O -> DSKKHFCitDKLYSD + NH3 (92% conversion by isoform PAD2); Homo sapiens [Assohou-Luty 2014]
- DSKKHFRGKLYSD + H2O -> DSKKHFCitGKLYSD + NH3 (22% conversion by isoform PAD4); Homo sapiens [Assohou-Luty 2014]
- DSKKHFRGKLYSD + H2O -> DSKKHFCitGKLYSD + NH3 (96% conversion by isoform PAD2); Homo sapiens [Assohou-Luty 2014]
- DSKKKHREWVWSD + H2O -> DSKKKHCitEWVWSD + NH3 (100% conversion by isoform PAD2); Homo sapiens [Assohou-Luty 2014]
- DSKKKHREWVWSD + H2O -> DSKKKHCitEWVWSD + NH3 (72% conversion by isoform PAD4); Homo sapiens [Assohou-Luty 2014]
- DSKKLHRDHMESD + H2O -> DSKKLHCitDHMESD + NH3 (65% conversion by isoform PAD4); Homo sapiens [Assohou-Luty 2014]
- DSKKLHRDHMESD + H2O -> DSKKLHCitDHMESD + NH3 (90% conversion by isoform PAD2); Homo sapiens [Assohou-Luty 2014]
- DSKKYDRDFLWSD + H2O -> DSKKYDCitDFLWSD + NH3 (76% conversion by isoform PAD4); Homo sapiens [Assohou-Luty 2014]
- DSKKYDRDFLWSD + H2O -> DSKKYDCitDFLWSD + NH3 (92% conversion by isoform PAD2); Homo sapiens [Assohou-Luty 2014]
- DSKKYDRGFLWSD + H2O -> DSKKYDCitGFLWSD + NH3 (81% conversion by isoform PAD4); Homo sapiens [Assohou-Luty 2014]
- DSKKYDRGFLWSD + H2O -> DSKKYDCitGFLWSD + NH3 (93% conversion by isoform PAD2); Homo sapiens [Assohou-Luty 2014]
- DSKWHHRDHLYSD + H2O -> DSKWHHCitDHLYSD + NH3 (71% conversion by isoform PAD4); Homo sapiens [Assohou-Luty 2014]
- DSKWHHRDHLYSD + H2O -> DSKWHHCitDHLYSD + NH3 (90% conversion by isoform PAD2); Homo sapiens [Assohou-Luty 2014]
- DSKWHHRGHLYSD + H2O -> DSKWHHCitGHLYSD + NH3 (71% conversion by isoform PAD4); Homo sapiens [Assohou-Luty 2014]
- DSKWHHRGHLYSD + H2O -> DSKWHHCitGHLYSD + NH3 (96% conversion by isoform PAD2); Homo sapiens [Assohou-Luty 2014]
- DSKWYHRNKFWSD + H2O -> DSKWYHCitNKFWSD + NH3 (45% conversion by isoform PAD4); Homo sapiens [Assohou-Luty 2014]
- DSKWYHRNKFWSD + H2O -> DSKWYHCitNKFWSD + NH3 (98% conversion by isoform PAD2); Homo sapiens [Assohou-Luty 2014]
- DSQFAFRGASASD + H2O -> DSQFAFCitGASASD + NH3 (less than 20% conversion by isoform PAD2); Homo sapiens [Assohou-Luty 2014]
- DSQFAFRGASASD + H2O -> DSQFAFCitGASASD + NH3 (less than 20% conversion by isoform PAD4); Homo sapiens [Assohou-Luty 2014]
- DSQWAFRHALFSD + H2O -> DSQWAFCitHALFSD + NH3 (95% conversion by isoform PAD2); Homo sapiens [Assohou-Luty 2014]
- DSQWAFRHALFSD + H2O -> DSQWAFCitHALFSD + NH3 (less than 20% conversion by isoform PAD4); Homo sapiens [Assohou-Luty 2014]
- DSRFYWRGGGKSD + H2O -> ? (substrate for isoform PAD2); Homo sapiens [Assohou-Luty 2014]
- DSSEELRGGGKSD + H2O -> ? (substrate for isoform PAD2); Homo sapiens [Assohou-Luty 2014]
- DSYRSWRDGYYSD + H2O -> ? (substrate for isoform PAD4); Homo sapiens [Assohou-Luty 2014]
- FFDSHKFDRDFIYSD + H2O -> FFDSHKFDCitDFIYSD + NH3 (94% conversion by isoform PAD4); Homo sapiens [Assohou-Luty 2014]
- FFDSHKFDRDFIYSD + H2O -> FFDSHKFDCitDFIYSD + NH3 (97% conversion by isoform PAD2); Homo sapiens [Assohou-Luty 2014]
- FFDSHKHSREWLWSD + H2O -> FFDSHKHSCitEWLWSD + NH3 (22% conversion by isoform PAD4); Homo sapiens [Assohou-Luty 2014]
- FFDSHKHSREWLWSD + H2O -> FFDSHKHSCitEWLWSD + NH3 (96% conversion by isoform PAD2); Homo sapiens [Assohou-Luty 2014]
- FFDSHKKSREYVFSD + H2O -> FFDSHKKSCitEYVFSD + NH3 (100% conversion by isoform PAD2); Homo sapiens [Assohou-Luty 2014]
- FFDSHKKSREYVFSD + H2O -> FFDSHKKSCitEYVFSD + NH3 (58% conversion by isoform PAD4); Homo sapiens [Assohou-Luty 2014]
- FFDSHKLHREWMWSD + H2O -> FFDSHKLHCitEWMWSD + NH3 (91% conversion by isoform PAD4); Homo sapiens [Assohou-Luty 2014]
- FFDSHKLHREWMWSD + H2O -> FFDSHKLHCitEWMWSD + NH3 (92% conversion by isoform PAD2); Homo sapiens [Assohou-Luty 2014]
- FFDSHKWHRDFFYSD + H2O -> FFDSHKWHCitDFFYSD + NH3 (88% conversion by isoform PAD4); Homo sapiens [Assohou-Luty 2014]
- FFDSHKWHRDFFYSD + H2O -> FFDSHKWHCitDFFYSD + NH3 (9% conversion by isoform PAD2); Homo sapiens [Assohou-Luty 2014]
- FFDSKHFDREWIWSD + H2O -> FFDSKHFDCitEWIWSD + NH3 (89% conversion by isoform PAD4); Homo sapiens [Assohou-Luty 2014]
- FFDSKHFDREWIWSD + H2O -> FFDSKHFDCitEWIWSD + NH3 (94% conversion by isoform PAD2); Homo sapiens [Assohou-Luty 2014]
- FFDSKHKSRDFVYSD + H2O -> FFDSKHKSCitDFVYSD + NH3 (77% conversion by isoform PAD4); Homo sapiens [Assohou-Luty 2014]
- FFDSKHKSRDFVYSD + H2O -> FFDSKHKSCitDFVYSD + NH3 (92% conversion by isoform PAD2); Homo sapiens [Assohou-Luty 2014]
- FFDSKHLSREWMWSD + H2O -> FFDSKHLSCitEWMWSD + NH3 (73% conversion by isoform PAD4); Homo sapiens [Assohou-Luty 2014]
- FFDSKHLSREWMWSD + H2O -> FFDSKHLSCitEWMWSD + NH3 (97% conversion by isoform PAD2); Homo sapiens [Assohou-Luty 2014]
- FFDSKKFSRDHIESD + H2O -> FFDSKKFSCitDHIESD + NH3 (63% conversion by isoform PAD4); Homo sapiens [Assohou-Luty 2014]
- FFDSKKFSRDHIESD + H2O -> FFDSKKFSCitDHIESD + NH3 (90% conversion by isoform PAD2); Homo sapiens [Assohou-Luty 2014]
- FFDSKKKHREWVWSD + H2O -> FFDSKKKHCitEWVWSD + NH3 (76% conversion by isoform PAD4); Homo sapiens [Assohou-Luty 2014]
- FFDSKKKHREWVWSD + H2O -> FFDSKKKHCitEWVWSD + NH3 (99% conversion by isoform PAD2); Homo sapiens [Assohou-Luty 2014]
- FFDSKKWSREYFFSD + H2O -> FFDSKKWSCitEYFFSD + NH3 (76% conversion by isoform PAD4); Homo sapiens [Assohou-Luty 2014]
- FFDSKKWSREYFFSD + H2O -> FFDSKKWSCitEYFFSD + NH3 (94% conversion by isoform PAD2); Homo sapiens [Assohou-Luty 2014]
- fibrin L-arginine + H2O -> fibrin L-citrulline + NH3; Homo sapiens, Porphyromonas gingivalis, Porphyromonas gingivalis W50 [Chang 2005, Abdullah 2013]
- Fibrinogen + H2O -> ? (human fibrinogen, hPADI2); Homo sapiens [Nakayama-Hamada 2005]
- Fibrinogen + H2O -> ? (human fibrinogen, hPADI4); Homo sapiens [Nakayama-Hamada 2005]
- fibrinogen + H2O -> fibrinogen with citrullinated L-arginine residues; Homo sapiens [Kubota 2005]
- fibrinogen-L-arginine + H2O => fibrinogen-L-citrulline + NH3 (PAD4); Homo sapiens [Algeciras 2007]
- filaggrin + H2O -> ? (human filaggrin, hPADI2); Homo sapiens [Nakayama-Hamada 2005]
- filaggrin + H2O -> ? (human filaggrin, hPADI4); Homo sapiens [Nakayama-Hamada 2005]
- filaggrin + H2O -> ? + NH3; Rattus norvegicus [Senshu 1999]
- filaggrin + H2O -> ? + NH3 (deimination of protein-bound Arg residues to citrulline, the substrate has little structural order, the reaction proceeds rapidly to about 95% completion und results in loss of the organized structure); Oryctolagus cuniculus [Tarcsa 1996]
- filaggrin L-Arg + H2O -> filaggrin citrulline + NH3; Homo sapiens [Ying 2009]
- filaggrin L-Arg + H2O -> filaggrin L-citrulline + NH3; Homo sapiens [Stensland 2009]
- filaggrin L-arginine + H2O -> filaggrin L-citrulline + NH3 (isoform PAD1); Homo sapiens [Nachat 2005a]
- filaggrin L-arginine + H2O -> filaggrin L-citrulline + NH3 (isoform PAD3); Homo sapiens [Nachat 2005a]
- filaggrin L-arginine + H2O -> filaggrin L-citrulline + NH3 (peptidylarginine deiminase 1); Homo sapiens [Mechin 2005]
- filaggrin L-arginine + H2O -> filaggrin L-citrulline + NH3 (peptidylarginine deiminase 2); Homo sapiens [Mechin 2005]
- filaggrin L-arginine + H2O -> filaggrin L-citrulline + NH3 (peptidylarginine deiminase 3); Homo sapiens [Mechin 2005]
- filaggrin-L-arginine + H2O => filaggrin-L-citrulline + NH3 (PAD4); Homo sapiens [Algeciras 2007]
- gamma-actin L-arginine + H2O -> gamma-actin L-citrulline + NH3 (substrate for isoform PAD2 only); Homo sapiens [Darrah 2012]
- glial fibrillary acidic protein-L-Arg + H2O -> glial fibrillary acidic protein-L-citrulline + NH3; Mus musculus [Jang 2008]
- glial fibrillary acidic protein-L-arginine + H2O => glial fibrillary acidic protein-L-citrulline + NH3 (PAD2); Homo sapiens [Algeciras 2007]
- Gly-Gly-L-Arg + H2O -> Gly-Gly-L-Cit + NH3 (88% activity compared to Nalpha-benzoyl-L-arginine ethyl ester); Porphyromonas gingivalis, Porphyromonas gingivalis W50 [Abdullah 2013]
- Gly-L-Arg + H2O -> Gly-citrulline + NH3; Porphyromonas gingivalis, Porphyromonas gingivalis W83 [Montgomery 2016]
- Gly-L-Arg + H2O -> Gly-L-Cit + NH3 (130% activity compared to Nalpha-benzoyl-L-arginine ethyl ester); Porphyromonas gingivalis, Porphyromonas gingivalis W50 [Abdullah 2013]
- glycogen phosphorylase b + H2O -> ? + NH3 (specific deimination by peptidylarginine deiminase has a pronounced effect on the binding of some allosteric effectors with the enzyme and hampers the association of phosphorylase b dimers into tetramers in the presence of AMP); Oryctolagus cuniculus [Eronina 1996]
- GYGGGSRDGSYGG + H2O -> ? (substrate for isoform PAD4); Homo sapiens [Assohou-Luty 2014]
- heat shock protein 8 L-Arg + H2O -> heat shock protein 8 L-citrulline + NH3; Mus musculus [Jang 2008]
- histone H2A L-arginine + H2O -> histone H2A L-citrulline + NH3 (deimination occurs at Arg3 of the N-terminal sequence acetyl-SGRGK); Homo sapiens [Hagiwara 2005]
- histone H2A-L-arginine + H2O -> histone H2A-L-citrulline + NH3; Homo sapiens [Jones 2009]
- histone H2A-L-arginine + H2O => histone H2A-L-citrulline + NH3 (PAD4); Homo sapiens [Algeciras 2007]
- histone H3 L-Arg + H2O -> histone H3 L-citrulline + NH3 (citrullination activity is limited to diestrus with histone H3); Canis lupus familiaris [Cherrington 2010]
- histone H3 L-arginine + H2O -> histone H3 L-citrulline + NH3; Homo sapiens [Stensland 2009]
- histone H3-L-Arg + H2O -> histone H3-L-citrulline (PADI4 is a histone H3-specific arginine deiminase); Homo sapiens [Cuthbert 2004]
- histone H3-L-arginine + H2O -> histone H3-L-citrulline + NH3; Homo sapiens [Jones 2009]
- histone H3-L-arginine + H2O -> histone H3-L-citrulline + NH3 (PAD4 interacts with p53 and is recruited to the p21 promoter to regulate histone H3 L-Arg methylation and citrullination); Homo sapiens [Li 2008]
- histone H3-L-arginine + H2O => histone H3-L-citrulline + NH3 (PAD4); Homo sapiens [Algeciras 2007]
- histone H4 L-arginine + H2O -> histone H4 L-citrulline + NH3 (deimination occurs at Arg3 of the N-terminal sequence acetyl-SGRGK); Homo sapiens [Hagiwara 2005]
- histone H4-L-arginine + H2O -> histone H4-L-citrulline + NH3; Homo sapiens [Jones 2009]
- histone H4-L-arginine + H2O -> histone H4-L-citrulline + NH3 (isozyme PAD4 deiminates histone H4 at arginines 3, 17, and 19 in vitro and arginine 3 in vivo); Homo sapiens [Knuckley 2010a]
- histone H4-L-arginine + H2O => histone H4-L-citrulline + NH3 (PAD4); Homo sapiens [Algeciras 2007]
- histone L-arginine + H2O -> histone L-citrulline + NH3; Homo sapiens [Wang 2004]
- human vimentin L-arginine + H2O -> human vimentin L-citrulline + NH3; Porphyromonas gingivalis [Abdullah 2013]
- IEIITDRQSGKKR + H2O -> ? (substrate for isoform PAD2); Homo sapiens [Assohou-Luty 2014]
- IEIMTDRGSGKKR + H2O -> ? (substrate for isoform PAD2); Homo sapiens [Assohou-Luty 2014]
- IGSRGDRSGFGKF + H2O -> ? (substrate for isoform PAD2); Homo sapiens [Assohou-Luty 2014]
- IHAREIFDSR + H2O -> IHAREIFDS-citrulline + NH3 (peptide derived from enolase); Porphyromonas gingivalis, Porphyromonas gingivalis ATCC 33277, Porphyromonas gingivalis T2 [Bereta 2019]
- KDRNW + H2O -> ?; Homo sapiens [Stensland 2009]
- keratin + H2O -> ? + NH3; Cavia porcellus, Rattus norvegicus, Bos taurus [Rothnagel 1984]
- keratin + H2O peptidylarginine deiminase type I acts on the arginine residue in the V2 subdomain of mouse keratin more readily than peptidylarginine deiminase type II; products: ? + NH3; Rattus norvegicus [Senshu 1999]
- keratin L-arginine + H2O -> keratin L-citrulline + NH3 (peptidylarginine deiminase 1); Homo sapiens [Mechin 2005]
- keratin L-arginine + H2O -> keratin L-citrulline + NH3 (peptidylarginine deiminase 2); Homo sapiens [Mechin 2005]
- keratin L-arginine + H2O -> keratin L-citrulline + NH3 (peptidylarginine deiminase 3); Homo sapiens [Mechin 2005]
- keratin-L-arginine + H2O => keratin-L-citrulline + NH3 (PAD2); Homo sapiens [Algeciras 2007]
- KKSIRDTPA + H2O -> KKSI-citrulline-DTPA; Homo sapiens [Teo 2017]
- KSIRDTP + H2O -> KSI-citrulline-DTP; Homo sapiens [Teo 2017]
- L-Arg + H2O -> citrulline + NH3; Rattus norvegicus [Algeciras 2008]
- L-Arg + H2O -> L-citrulline + NH3; Mus musculus, Porphyromonas gingivalis [Ohsugi 1995, Terakawa 1991, McGraw 1999]
- L-Arg + H2O -> L-citrulline + NH3 (negligible action); Rattus norvegicus [Fujisaki 1981]
- L-Arg methyl ester + H2O -> L-citrulline methyl ester + NH4+; Mus musculus [Ohsugi 1995, Terakawa 1991]
- L-Arg-Gly + H2O -> L-Cit-Gly + NH3 (75% activity compared to Nalpha-benzoyl-L-arginine ethyl ester); Porphyromonas gingivalis [Abdullah 2013]
- L-Arg-Gly-Gly + H2O -> L-Cit-Gly-Gly + NH3 (66% activity compared to Nalpha-benzoyl-L-arginine ethyl ester); Porphyromonas gingivalis [Abdullah 2013]
- L-arginine + H2O -> L-citrulline + NH3 (28% activity compared to Nalpha-benzoyl-L-arginine ethyl ester); Porphyromonas gingivalis, Porphyromonas gingivalis W50 [Abdullah 2013]
- L-arginine-methyl ester + H2O -> L-citrulline methyl ester + NH3 (isoform PAD1 shows 15% activity compared to Nalpha-benzoyl-L-arginine ethyl ester); Gallus gallus [Shimizu 2014]
- L-arginine-methyl ester + H2O -> L-citrulline methyl ester + NH3 (isoform PAD3 shows 15% activity compared to Nalpha-benzoyl-L-arginine ethyl ester); Gallus gallus [Shimizu 2014]
- L-canavanine + H2O -> ? + NH3 (0.3% activity compared to L-arginine); Porphyromonas gingivalis [Abdullah 2013]
- L-homoarginine + H2O -> ? + NH3 (0.3% activity compared to L-arginine); Porphyromonas gingivalis [Abdullah 2013]
- L-Leu-Trp-Met-Arg + H2O -> L-Leu-Trp-Met-Cit + NH3 (45% activity compared to Nalpha-benzoyl-L-arginine ethyl ester); Porphyromonas gingivalis [Abdullah 2013]
- L-Met-Arg-Phe + H2O -> L-Met-Cit-Phe + NH3 (the substrate shows fastest rate of citrullination with 158% activity compared to Nalpha-benzoyl-L-arginine ethyl ester); Porphyromonas gingivalis [Abdullah 2013]
- L-octopine + H2O -> ? + NH3 (16.7% activity compared to L-arginine); Porphyromonas gingivalis [Abdullah 2013]
- LDRGE + H2O -> ?; Homo sapiens [Stensland 2009]
- MWRHV + H2O -> ?; Homo sapiens [Stensland 2009]
- myelin basic protein + H2O -> ?; Bos taurus [Pritzker 1998]
- myelin basic protein + H2O -> ? (decreased methylation of myelin basic protein possibly by a shortage of S-adenosylmethionine or downregulation of the methyltransferase gen expression allows the peptidylarginine deiminase greater access to the arginyl groups of myelin basic protein); Bos taurus [Pritzker 2000]
- myelin basic protein L-arginine + H2O -> myelin basic protein L-citrulline + NH3; Mus musculus, Homo sapiens [Bhattacharya 2006, Musse 2008a, Musse 2008b]
- myelin basic protein L-arginine + H2O -> myelin basic protein L-citrulline + NH3 (PAD2 overexpression in brain of transgenic mice leads to myelin loss in the central nervous system); Homo sapiens [Musse 2008b]
- myelin basic protein-L-Arg + H2O -> myelin basic protein-L-citrulline + NH3; Mus musculus [Jang 2008]
- myelin basic protein-L-arginine + H2O -> myelin basic protein-L-citrulline + NH3 (amino acid sequence determination of the substrate protein by LC/MS, PAD2 deiminates 18 of 19 arginyl residues, whereas PAD4 deiminates 14 of 19 arginyl residues, determination of deimination residues, overview); Homo sapiens [Wood 2008]
- myelin basic protein-L-arginine + H2O => myelin basic protein-L-citrulline + NH3 (PAD2); Homo sapiens [Algeciras 2007]
- N-(3-[1-[(2'-chloro-3'-fluoro[1,1'-biphenyl]-3-yl)methyl]-2,5-dioxoimidazolidin-4-yl]propyl)guanidine + H2O -> N-(3-[1-[(2'-chloro-3'-fluoro[1,1'-biphenyl]-3-yl)methyl]-2,5-dioxoimidazolidin-4-yl]propyl)urea + NH3; Homo sapiens [Jamali 2015]
- N-(3-[1-[(2'-chloro[1,1'-biphenyl]-3-yl)methyl]-2,5-dioxoimidazolidin-4-yl]propyl)guanidine + H2O -> N-(3-[1-[(2'-chloro[1,1'-biphenyl]-3-yl)methyl]-2,5-dioxoimidazolidin-4-yl]propyl)urea + NH3; Homo sapiens [Jamali 2015]
- N-(3-[1-[([1,1'-biphenyl]-3-yl)methyl]-2,5-dioxoimidazolidin-4-yl]propyl)urea + H2O -> N-(3-[1-[(3'-fluoro[1,1'-biphenyl]-3-yl)methyl]-2,5-dioxoimidazolidin-4-yl]propyl)urea + NH3; Homo sapiens [Jamali 2015]
- N-(biphenyl-3-ylmethyl)-4-carbamimidamidobutanamide + H2O -> N-[([1,1''-biphenyl]-3-yl)methyl]-4-(carbamoylamino)butanamide + NH3; Homo sapiens [Jamali 2015]
- N-[(1R)-1-(biphenyl-3-yl)ethyl]-4-carbamimidamidobutanamide + H2O -> N-[(1R)-1-([1,1''-biphenyl]-3-yl)ethyl]-4-(carbamoylamino)butanamide + NH3; Homo sapiens [Jamali 2015]
- N-[(1S)-1-(biphenyl-3-yl)ethyl]-4-carbamimidamidobutanamide + H2O -> N-[(1S)-1-([1,1''-biphenyl]-3-yl)ethyl]-4-(carbamoylamino)butanamide + NH3; Homo sapiens [Jamali 2015]
- N-[(3'-bromobiphenyl-3-yl)methyl]-4-carbamimidamidobutanamide + H2O -> N-[(3''-bromo[1,1''-biphenyl]-3-yl)methyl]-4-(carbamoylamino)butanamide + NH3; Homo sapiens [Jamali 2015]
- N-acetyl-Arg methyl ester + H2O -> N-acetyl-citrulline + NH4+; Mus musculus [Ohsugi 1995, Terakawa 1991]
- N-acetyl-L-arginine + H2O -> N-acetyl-L-citrulline ethyl ester + NH3 (isoform PAD1 shows 160% activity compared to Nalpha-benzoyl-L-arginine ethyl ester); Gallus gallus [Shimizu 2014]
- N-acetyl-L-arginine + H2O -> N-acetyl-L-citrulline ethyl ester + NH3 (isoform PAD3 shows 135% activity compared to Nalpha-benzoyl-L-arginine ethyl ester); Gallus gallus [Shimizu 2014]
- N-acetyl-L-arginine-methyl ester + H2O -> N-acetyl-L-citrulline-methyl ester + NH3 (isoform PAD1 shows 80% activity compared to Nalpha-benzoyl-L-arginine ethyl ester); Gallus gallus [Shimizu 2014]
- N-acetyl-L-arginine-methyl ester + H2O -> N-acetyl-L-citrulline-methyl ester + NH3 (isoform PAD3 shows 125% activity compared to Nalpha-benzoyl-L-arginine ethyl ester); Gallus gallus [Shimizu 2014]
- N-alpha-benzoyl-L-arginine + H2O -> N-alpha-benzoyl-L-citrulline + NH3; Rattus norvegicus, Porphyromonas gingivalis [Asaga 2007, Rodriguez 2010]

References:
[Fujisaki 1981] Fujisaki, M.; Sugawara, K. Properties of peptidylarginine deiminase from the epidermis of newborn rats (1981), J. Biochem., 89, 257-263.
[Rothnagel 1984] Rothnagel, J.A.; Rogers, G.E. Citrulline in proteins from the enzymatic deimination of arginine residues (1984), Methods Enzymol., 107, 624-631.
[Tarcsa 1996] Tarcsa, E.; Marekov, L.N.; Mei, G.; Melino, G.; Lee, S.C.; Steinert, P.M. Protein unfolding by peptidylarginine deiminase. Substrate specificity and structural relationships of the natural substrates trichohyalin and filaggrin (1996), J. Biol. Chem., 271, 30709-30716.
[Pritzker 2000] Pritzker, L.B.; Joshi, S.; Harauz, G.; Moscarello, M.A. Deimination of myelin basic protein 3.5.3.15. Effect of methylation of MBP on its deimination by peptidylarginine deiminase (2000), Biochemistry, 39, 5382-5388.
[Eronina 1996] Eronina, T.B.; Livanova, N.B.; Chebotareva, N.A.; Kurganov, B.I.; Luo, S.; Graves, D.J. Deimination of glycogen phosphorylase b by peptidylarginine deiminase. Influence on the kinetical characteristics and dimer-tetramer transition (1996), Biochimie, 78, 253-258.
[Ohsugi 1995] Ohsugi, I.; Takahara, H.; Shiraiwa, M.; Sugawara, K. Expression of mouse uterine peptidylarginine deiminase in Escherichia coli: construction of expression plasmid and properties of the recombinant enzyme (1995), Arch. Biochem. Biophys., 317, 62-68.
[Nomura 1992] Nomura, K. Specificity and mode of action of the muscle-type protein-arginine deiminase (1992), Arch. Biochem. Biophys., 293, 362-369.
[Terakawa 1991] Terakawa, H.; Takahara, H.; Sugawara, K. Three types of mouse peptidylarginine deiminase: characterization and tissue distribution (1991), J. Biochem., 110, 661-666.
[Pritzker 1998] Pritzker, L.B.; Moscarello, M.A. A novel microtubule independent effect of paclitaxel: the inhibition of peptidylarginine deiminase from bovine brain (1998), Biochim. Biophys. Acta, 1388, 154-160.
[McGraw 1999] McGraw, W.T.; Potempa, J.; Farley, D.; Travis, J. Purification, characterization, and sequence analysis of a potential virulence factor from Porphyromonas gingivalis. Peptidylarginine deiminase (1999), Infect. Immun., 67, 3248-3256.
[Senshu 1999] Senshu, T.; Akiyama, K.; Ishigami, A.; Nomura, K. Studies on specificity of peptidylarginine deiminase reactions using an immunochemical probe that recognizes an enzymatically deiminated partial sequence of mouse keratin K1 (1999), J. Dermatol. Sci., 21, 113-126.
[Nakayama-Hamada 2005] Nakayama-Hamada, M.; Suzuki, A.; Kubota, K.; Takazawa, T.; Ohsaka, M.; Kawaida, R.; Ono, M.; Kasuya, A.; Furukawa, H.; Yamada, R.; Yamamoto, K. Comparison of enzymatic properties between hPADI2 and hPADI4 (2005), Biochem. Biophys. Res. Commun., 327, 192-200.
[Kearney 2005] Kearney, P.L.; Bhatia, M.; Jones, N.G.; Yuan, L.; Glascock, M.C.; Catchings, K.L.; Yamada, M.; Thompson, P.R. Kinetic characterization of protein arginine deiminase 4: a transcriptional corepressor implicated in the onset and progression of rheumatoid arthritis (2005), Biochemistry, 44, 10570-10582.
[Hagiwara 2005] Hagiwara, T.; Hidaka, Y.; Yamada, M. Deimination of histone H2A and H4 at arginine 3 in HL-60 granulocytes (2005), Biochemistry, 44, 5827-5834.
[Cuthbert 2004] Cuthbert, G.L.; Daujat, S.; Snowden, A.W.; Erdjument-Bromage, H.; Hagiwara, T.; Yamada, M.; Schneider, R.; Gregory, P.D.; Tempst, P.; Bannister, A.J.; Kouzarides, T. Histone deimination antagonizes arginine methylation (2004), Cell, 118, 545-553.
[Mechin 2005] Mechin, M.C.; Enji, M.; Nachat, R.; Chavanas, S.; Charveron, M.; Ishida-Yamamoto, A.; Serre, G.; Takahara, H.; Simon, M. The peptidylarginine deiminases expressed in human epidermis differ in their substrate specificities and subcellular locations (2005), Cell. Mol. Life Sci., 62, 1984-1995.
[Bhattacharya 2006] Bhattacharya, S.K.; Crabb, J.S.; Bonilha, V.L.; Gu, X.; Takahara, H.; Crabb, J.W. Proteomics implicates peptidyl arginine deiminase 2 and optic nerve citrullination in glaucoma pathogenesis (2006), Invest. Ophthalmol. Vis. Sci., 47, 2508-2514.
[Nachat 2005a] Nachat, R.; Mechin, M.C.; Takahara, H.; Chavanas, S.; Charveron, M.; Serre, G.; Simon, M. Peptidylarginine deiminase isoforms 1-3 are expressed in the epidermis and involved in the deimination of K1 and filaggrin (2005), J. Invest. Dermatol., 124, 384-393.
[Kubota 2005] Kubota, K.; Yoneyama-Takazawa, T.; Ichikawa, K. Determination of sites citrullinated by peptidylarginine deiminase using 18O stable isotope labeling and mass spectrometry (2005), Rapid Commun. Mass Spectrom., 19, 683-688.
[Chang 2005] Chang, X.; Yamada, R.; Suzuki, A.; Sawada, T.; Yoshino, S.; Tokuhiro, S.; Yamamoto, K. Localization of peptidylarginine deiminase 4 (PADI4) and citrullinated protein in synovial tissue of rheumatoid arthritis (2005), Rheumatology, 44, 40-50.
[Wang 2004] Wang, Y.; Wysocka, J.; Sayegh, J.; Lee, Y.H.; Perlin, J.R.; Leonelli, L.; Sonbuchner, L.S.; McDonald, C.H.; Cook, R.G.; Dou, Y.; Roeder, R.G.; Clarke, S.; Stallcup, M.R.; Allis, C.D.; Coonrod, S.A. Human PAD4 regulates histone arginine methylation levels via demethylimination (2004), Science, 306, 279-283.
[Asaga 2007] Asaga, H.; Ishigami, A. Microglial expression of peptidylarginine deiminase 2 in the prenatal rat brain (2007), Cell. Mol. Biol. Lett., 12, 536-544.
[Algeciras 2007] Algeciras, M.E.; Bhattacharya, S.K. Targeting optic nerve citrullination in glaucoma: a role for protein-arginine deiminase 2 (PAD2) inhibitors (2007), Drugs Future, 32, 999-1005.
[Wood 2008] Wood, D.D.; Ackerley, C.A.; Brand, B.; Zhang, L.; Raijmakers, R.; Mastronardi, F.G.; Moscarello, M.A. Myelin localization of peptidylarginine deiminases 2 and 4: comparison of PAD2 and PAD4 activities (2008), Lab. Invest., 88, 354-364.
[Jang 2008] Jang, B.; Kim, E.; Choi, J.K.; Jin, J.K.; Kim, J.I.; Ishigami, A.; Maruyama, N.; Carp, R.I.; Kim, Y.S.; Choi, E.K. Accumulation of citrullinated proteins by up-regulated peptidylarginine deiminase 2 in brains of scrapie-infected mice: a possible role in pathogenesis (2008), Am. J. Pathol., 173, 1129-1142.
[Musse 2008a] Musse, A.A.; Polverini, E.; Raijmakers, R.; Harauz, G. Kinetics of human peptidylarginine deiminase 2 (hPAD2)--reduction of Ca2+ dependence by phospholipids and assessment of proposed inhibition by paclitaxel side chains (2008), Biochem. Cell Biol., 86, 437-447.
[Stensland 2009] Stensland, M.E.; Pollmann, S.; Molberg, ?.; Sollid, L.M.; Fleckenstein, B. Primary sequence, together with other factors, influence peptide deimination by peptidylarginine deiminase-4 (2009), Biol. Chem., 390, 99-107.
[Loos 2008] Loos, T.; Mortier, A.; Gouwy, M.; Ronsse, I.; Put, W.; Lenaerts, J.P.; Van Damme, J.; Proost, P. Citrullination of CXCL10 and CXCL11 by peptidylarginine deiminase: a naturally occurring posttranslational modification of chemokines and new dimension of immunoregulation (2008), Blood, 112, 2648-2656.
[Algeciras 2008] Algeciras, M.E.; Takahara, H.; Bhattacharya, S.K. Mechanical stretching elevates peptidyl arginine deiminase 2 expression in astrocytes (2008), Curr. Eye Res., 33, 994-1001.
[Musse 2008b] Musse, A.A.; Li, Z.; Ackerley, C.A.; Bienzle, D.; Lei, H.; Poma, R.; Harauz, G.; Moscarello, M.A.; Mastronardi, F.G. Peptidylarginine deiminase 2 (PAD2) overexpression in transgenic mice leads to myelin loss in the central nervous system (2008), Dis. Model. Mech., 1, 229-240.
[Touz 2008] Touz, M.C.; Ropolo, A.S.; Rivero, M.R.; Vranych, C.V.; Conrad, J.T.; Svard, S.G.; Nash, T.E. Arginine deiminase has multiple regulatory roles in the biology of Giardia lamblia (2008), J. Cell Sci., 121, 2930-2938.
[Ying 2009] Ying, S.; Dong, S.; Kawada, A.; Kojima, T.; Chavanas, S.; Mechin, M.C.; Adoue, V.; Serre, G.; Simon, M.; Takahara, H. Transcriptional regulation of peptidylarginine deiminase expression in human keratinocytes (2009), J. Dermatol. Sci., 53, 2-9.
[Proost 2008] Proost, P.; Loos, T.; Mortier, A.; Schutyser, E.; Gouwy, M.; Noppen, S.; Dillen, C.; Ronsse, I.; Conings, R.; Struyf, S.; Opdenakker, G.; Maudgal, P.C.; Van Damme, J. Citrullination of CXCL8 by peptidylarginine deiminase alters receptor usage, prevents proteolysis, and dampens tissue inflammation (2008), J. Exp. Med., 205, 2085-2097.
[Li 2008] Li, P.; Yao, H.; Zhang, Z.; Li, M.; Luo, Y.; Thompson, P.R.; Gilmour, D.S.; Wang, Y. Regulation of p53 target gene expression by peptidylarginine deiminase 4 (2008), Mol. Cell. Biol., 28, 4745-4758.
[Rodriguez 2010] Rodriguez, S.B.; Stitt, B.L.; Ash, D.E. Cysteine 351 is an essential nucleophile in catalysis by Porphyromonas gingivalis peptidylarginine deiminase (2010), Arch. Biochem. Biophys., 504, 190-196.
[Knuckley 2010a] Knuckley, B.; Causey, C.P.; Jones, J.E.; Bhatia, M.; Dreyton, C.J.; Osborne, T.C.; Takahara, H.; Thompson, P.R. Substrate specificity and kinetic studies of PADs 1, 3, and 4 identify potent and selective inhibitors of protein arginine deiminase 3 (2010), Biochemistry, 49, 4852-4863.
[Jones 2009] Jones, J.E.; Causey, C.P.; Knuckley, B.; Slack-Noyes, J.L.; Thompson, P.R. Protein arginine deiminase 4 (PAD4): Current understanding and future therapeutic potential (2009), Curr. Opin. Drug Discov. Devel., 12, 616-627.
[Mortier 2010] Mortier, A.; Loos, T.; Gouwy, M.; Ronsse, I.; Van Damme, J.; Proost, P. Posttranslational modification of the NH2-terminal region of CXCL5 by proteases or peptidylarginine deiminases (PAD) differently affects its biological activity (2010), J. Biol. Chem., 285, 29750-29759.
[Cherrington 2010] Cherrington, B.D.; Morency, E.; Struble, A.M.; Coonrod, S.A.; Wakshlag, J.J. Potential role for peptidylarginine deiminase 2 (PAD2) in citrullination of canine mammary epithelial cell histones (2010), PLoS ONE, 5, e11768.
[Abdullah 2013] Abdullah, S.N.; Farmer, E.A.; Spargo, L.; Logan, R.; Gully, N. Porphyromonas gingivalis peptidylarginine deiminase substrate specificity (2013), Anaerobe, 23, 102-108.
[Darrah 2012] Darrah, E.; Rosen, A.; Giles, J.; Andrade, F. Peptidylarginine deiminase 2, 3 and 4 have distinct specificities against cellular substrates: Novel insights into autoantigen selection in rheumatoid arthritis (2012), Ann. Rheum. Dis., 71, 92-98.
[Assohou-Luty 2014] Assohou-Luty, C.; Raijmakers, R.; Benckhuijsen, W.E.; Stammen-Vogelzangs, J.; de Ru, A.; van Veelen, P.A.; Franken, K.L.; Drijfhout, J.W.; Pruijn, G.J. The human peptidylarginine deiminases type 2 and type 4 have distinct substrate specificities (2014), Biochim. Biophys. Acta, 1844, 829-836.
[Shimizu 2014] Shimizu, A.; Handa, K.; Honda, T.; Abe, N.; Kojima, T.; Takahara, H. Three isozymes of peptidylarginine deiminase in the chicken: molecular cloning, characterization, and tissue distribution (2014), Comp. Biochem. Physiol. B, 167, 65-73.
[Jamali 2015] Jamali, H.; Khan, H.A.; Stringer, J.R.; Chowdhury, S.; Ellman, J.A. Identification of multiple structurally distinct, nonpeptidic small molecule inhibitors of protein arginine deiminase 3 using a substrate-based fragment method (2015), J. Am. Chem. Soc., 137, 3616-3621.
[Montgomery 2016] Montgomery, A.B.; Kopec, J.; Shrestha, L.; Thezenas, M.L.; Burgess-Brown, N.A.; Fischer, R.; Yue, W.W.; Venables, P.J. Crystal structure of Porphyromonas gingivalis peptidylarginine deiminase implications for autoimmunity in rheumatoid arthritis (2016), Ann. Rheum. Dis., 75, 1255-1261 .
[Teo 2017] Teo, C.Y.; Tejo, B.A.; Leow, A.T.C.; Salleh, A.B.; Abdul Rahman, M.B. Novel furan-containing peptide-based inhibitors of protein arginine deiminase type IV (PAD4) (2017), Chem. Biol. Drug Des., 90, 1134-1146 .
[El-Sayed 2019] El-Sayed, A.S.A.; Shindia, A.A.; AbouZaid, A.A.; Yassin, A.M.; Ali, G.S.; Sitohy, M.Z. Biochemical characterization of peptidylarginine deiminase-like orthologs from thermotolerant Emericella dentata and Aspergillus nidulans (2019), Enzyme Microb. Technol., 124, 41-53 .
[Bereta 2019] Bereta, G.; Goulas, T.; Madej, M.; Bielecka, E.; Sola, M.; Potempa, J.; Xavier Gomis-Rueth, F. Structure, function, and inhibition of a genomic/clinical variant of Porphyromonas gingivalis peptidylarginine deiminase (2019), Protein Sci., 28, 478-486 .